# E3 ubiquitin-protein transferase RMND5
KEGG ortholog K23333
Symbol: RMND5
EC: 2.3.2.27

[Functional classification]
* KEGG Orthology (KO) > Brite Hierarchies > Protein families: genetic information processing > Ubiquitin system
* Enzymes > 2. Transferases > 2.3  Acyltransferases > 2.3.2  Aminoacyltransferases > 2.3.2.27  RING-type E3 ubiquitin transferase
* Ubiquitin system > Ubiquitin ligases (E3) > Multi subunit type E3 > CTLH complex

[Genes in model organisms]
* Homo sapiens (human): RMND5B, RMND5A
* Mus musculus (house mouse): Rmnd5b, Rmnd5a
* Drosophila melanogaster (fruit fly): Sou
* Caenorhabditis elegans (nematode): gid-2
* Saccharomyces cerevisiae (budding yeast): RMD5
* Arabidopsis thaliana (thale cress): AT2G22690, AT4G37880, AT5G09630
* Rattus norvegicus (rat): Rmnd5a, Rmnd5b
* Danio rerio (zebrafish): rmnd5b
* Schizosaccharomyces pombe (fission yeast): gid2
* Oryza sativa japonica (Japanese rice): 4341403

[References]
* Kobayashi N et al. RanBPM, Muskelin, p48EMLP, p44CTLH, and the armadillo-repeat proteins ARMC8alpha and ARMC8beta are components of the CTLH complex. Gene 396:236-47 (2007) doi:10.1016/j.gene.2007.02.032
* Pfirrmann T et al. RMND5 from Xenopus laevis is an E3 ubiquitin-ligase and functions in early embryonic forebrain development. PLoS One 10:e0120342 (2015) doi:10.1371/journal.pone.0120342
